Pathway: molybdopterin biosynthesis
Organism: Danio rerio (Zebrafish) (Brachydanio rerio)

Class: Cofactor biosynthesis

Member: Molybdenum cofactor sulfurase, gene mocos, UniProt A2VD33, EC 2.8.1.9
  Mo-molybdopterin + L-cysteine + AH2 = thio-Mo-molybdopterin + L-alanine + A + H2O [RHEA:42636]
  Cofactors: pyridoxal 5'-phosphate
  Evidence for the pathway: by similarity
Member: Adenylyltransferase and sulfurtransferase MOCS3, gene mocs3, UniProt Q8AWD2, EC 2.7.7.80, 2.8.1.11
  [molybdopterin-synthase sulfur-carrier protein]-C-terminal Gly-Gly + ATP + H(+) = [molybdopterin-synthase sulfur-carrier protein]-C-terminal Gly-Gly-AMP + diphosphate [RHEA:43616]
  [molybdopterin-synthase sulfur-carrier protein]-C-terminal Gly-Gly-AMP + S-sulfanyl-L-cysteinyl-[cysteine desulfurase] + AH2 = [molybdopterin-synthase sulfur-carrier protein]-C-terminal-Gly-aminoethanethioate + L-cysteinyl-[cysteine desulfurase] + A + AMP + 2 H(+) [RHEA:48612]
  Cofactors: Zn(2+)
  Location: Cytoplasm, cytosol
  Evidence for the pathway: by sequence model
